# O6a-O7a:*-P1b:C6a-C6a
KEGG reaction class RC03314 (atom-type changes at the reaction centre, the different atoms and the matched atoms)

Substrate-product pairs:
  HCO3- / Carboxyphosphate

Reactions:
  ATP + HCO3- <=> ADP + Carboxyphosphate (R10948)

Orthologs:
  carbamoyl-phosphate synthase [EC:6.3.5.5] (K01954)
  carbamoyl-phosphate synthase large subunit [EC:6.3.5.5] (K01955)
  carbamoyl-phosphate synthase small subunit [EC:6.3.5.5] (K01956)
  carbamoyl-phosphate synthase / aspartate carbamoyltransferase / dihydroorotase [EC:6.3.5.5 2.1.3.2 3.5.2.3] (K11540)
  carbamoyl-phosphate synthase / aspartate carbamoyltransferase [EC:6.3.5.5 2.1.3.2] (K11541)
